MIR1-1 (microRNA 1-1)
Signalling relations curated in SPIKE. Organism: Homo sapiens.

Member of: mir-1 (family)
Upstream: KHSRP activates (+) MIR1-1 [Suzuki 2011, PMID 20876186] [Trabucchi 2009, PMID 19458619]